Regulon: Bamb_4265 regulon
Species: Burkholderia vietnamiensis G4
Database: RegPrecise 3
Regulator family: GntR/MocR
Regulator locus tag: Bcep1808_5370
Regulog: Bamb_4265 - Burkholderia
Regulator type: Transcription factor
Size: 1 genes in 1 operons
Method: comparative genomics reconstruction; positions are relative to the first gene's start codon

Regulated operons:
- COG697. Site: AACTGTACGGA-(7)-TCAGTACAGTT-(6)-AATTGTATTGG at -115 (score 16.2). Genes: COG697 (Bcep1808_5369): Permease of the drug/metabolite transporter (DMT) superfamily, COG697(RhaT).
